iEC1356_Bl21DE3: Glycine, serine and threonine metabolism
Organism: Escherichia coli BL21(DE3)
1 reaction and 1 gene.
The model file names no subsystems; reactions are grouped by the subsystem or pathway that their identifiers have in BiGG, VMH, KEGG or MetaCyc, so a group may be only a fragment of its pathway.

1. Betaine-aldehyde dehydrogenase, EC 1.2.1.8
   Betaine aldehyde + H2O + NAD+ → Glycine betaine + 2 H+ + NADH  (cytosol)
   Genes: ECD_RS01415